# Mtr2p/Mex67p complex
Organism: Saccharomyces cerevisiae S288C
Source: CYC2008 curated catalogue

Subunits:
1. MEX67
2. MTR2

Method: Affinity Capture-Western,Reconstituted Complex
References: PMID 9774696